Reaction: alpha-D-Man-(1->6)-beta-D-Man-(1->4)-beta-D-GlcNAc-(1->4)-D-GlcNAc(PP-Dol) (MNXM1069) + GDP (MNXM1103285) = GDP-alpha-D-mannose (MNXM1104188) + (GlcNAc)2(Man)1(PP-Dol)1 (MNXM174081)
Not balanced or not checked.
Compounds:
- alpha-D-Man-(1->6)-beta-D-Man-(1->4)-beta-D-GlcNAc-(1->4)-D-GlcNAc(PP-Dol) (MNXM1069; chebi:59085), C53H92N2O27P2, charge 0, SMILES CC(=O)N[C@H]1[C@H](O[C@H]2[C@H](O)[C@@H](NC(C)=O)C(OP(=O)(O)OP(=O)(O)OCCC(C)CC/C=C(\C)CC/C=C(\C)CC/C=C(\C)CCC=C(C)C)O[C@@H]2CO)O[C@H](CO)[C@@H](O[C@@H]2O[C@H](CO[C@H]3O[C@H](CO)[C@@H](O)[C@H](O)[C@@H]3O)[C@@H](O)[C@H](O)[C@@H]2O)[C@@H]1O
- GDP (MNXM1103285; chebi:58189), C10H12N5O11P2, charge -3, SMILES NC1=NC2=C(N=CN2[C@@H]2O[C@H](COP(=O)([O-])OP(=O)([O-])[O-])[C@@H](O)[C@H]2O)C(=O)N1
- GDP-alpha-D-mannose (MNXM1104188; chebi:57527), C16H23N5O16P2, charge -2, SMILES NC1=NC2=C(N=CN2[C@@H]2O[C@H](COP(=O)([O-])OP(=O)([O-])O[C@H]3O[C@H](CO)[C@@H](O)[C@H](O)[C@@H]3O)[C@@H](O)[C@H]2O)C(=O)N1
- (GlcNAc)2(Man)1(PP-Dol)1 (MNXM174081; seedM:cpd21500)

The same reaction in each source database:
- ModelSEED: GDP-mannose + (GlcNAc)2(Man)1(PP-Dol)1 = GDP + (GlcNAc)2(Man)2(PP-Dol)1

Names: R_R05973_c

Source identifiers: ModelSEED rxn31488
MetaNetX MNXR179831
